# HMGA1
Type: protein
Organism: Homo sapiens
Identifier: P17096
Protein name: High mobility group protein HMG-I/HMG-Y

Targets:
HMGA1 up-regulates the activity of POU3F1 by binding. PMID 7791781
HMGA1 increases the expression of KITLG by transcriptional regulation (indirect). PMID 15378028
HMGA1 increases the expression of SLC2A3 by transcriptional regulation (indirect). PMID 22706202